Organism: Rattus norvegicus
Source: CORUM
Cell line: glia cell
Purification: coimmunoprecipitation
Reference: PMID 12196561

Subunits (3):
- Plp1 (proteolipid protein 1): Myelin proteolipid protein
- Calr (calreticulin): Calreticulin
- Itgav (integrin subunit alpha V): Integrin alpha-V

Complex: Plp1-Calr-Itgav complex
The PLP protein may be involved in signaling through integrins in oligodendrocytes. Since Itgav from rat was not available in the UniProt database at the time of annotation, the orthologous protein from mouse was used.
Functions: integrin-mediated signaling pathway; glial cell differentiation
